2-palmitoylglycerol (cpd26611) in ModelSEED biochemistry

formula C19H38O4, charge 0, mass 330.0; SMILES CCCCCCCCCCCCCCCC(=O)OC(CO)CO; InChIKey BBNYCLAREVXOSG-UHFFFAOYSA-N

Synonyms: 1,3-dihydroxypropan-2-yl hexadecanoate; 1,3-dihydroxypropan-2-yl palmitate; 2-O-palmitoylglycerol; 2-hexadecanoylglycerol; 2-monopalmitoylglycerol; MG (0:0/16:0/0:0)

MetaCyc CPD66-43; ChEBI 75455

Consumed in:
- 1,2-(9Z-octadecenoyl)-sn-glycero-3-phosphocholine + 2-palmitoylglycerol <=> 1-(9Z)-octadecenoyl-2-hexadecanoylglycerol + (9Z-octadecenoyl)-sn-glycero-3-phosphocholine (rxn50864)
- H2O + 2-palmitoylglycerol => H+ + Glycerol + Palmitate (rxn51098)